Protein ubiquitination in Aspergillus nidulans (strain FGSC A4 / ATCC 38163 / CBS 112.46 / NRRL 194 / M139) (Emericella nidulans)

Class: Protein modification

Member: Peroxisome assembly protein 12, gene PEX12, UniProt C8VCP8
  Location: Peroxisome membrane; Multi-pass membrane protein
  Function: Component of a retrotranslocation channel required for peroxisome organization by mediating export of the PEX5 receptor from peroxisomes to the cytosol, thereby promoting PEX5 recycling. The retrotranslocation channel is composed of PEX2, PEX10 and PEX12; each subunit contributing transmembrane segments that coassemble into an open channel that specifically allows the passage of PEX5 through the peroxisomal membrane. PEX12 also regulates PEX5 recycling by activating the E3 ubiquitin-protein ligase activity of PEX10. When PEX5 recycling is compromised, PEX12 stimulates PEX10-mediated polyubiquitination of PEX5, leading to its subsequent degradation.
  Evidence for the pathway: by similarity
Member: Peptidyl-prolyl cis-trans isomerase-like 2, gene cyp8, UniProt Q5AXT6, EC 2.3.2.27, 5.2.1.8
  [protein]-peptidylproline (omega=180) = [protein]-peptidylproline (omega=0) [RHEA:16237]
  S-ubiquitinyl-[E2 ubiquitin-conjugating enzyme]-L-cysteine + [acceptor protein]-L-lysine = [E2 ubiquitin-conjugating enzyme]-L-cysteine + N(6)-ubiquitinyl-[acceptor protein]-L-lysine.
  Location: Nucleus
  Evidence for the pathway: by similarity
Member: E3 ubiquitin-protein ligase RSP5, gene hulA, UniProt Q5BDP1, EC 2.3.2.26
  S-ubiquitinyl-[E2 ubiquitin-conjugating enzyme]-L-cysteine + [acceptor protein]-L-lysine = [E2 ubiquitin-conjugating enzyme]-L-cysteine + N(6)-ubiquitinyl-[acceptor protein]-L-lysine.
  Location: Cytoplasm
Member: DNA-dependent ATPase/E3 ubiquitin-protein ligase rad5, gene rad5, UniProt Q5BHD6, EC 2.3.2.27, 3.6.4.-
  S-ubiquitinyl-[E2 ubiquitin-conjugating enzyme]-L-cysteine + [acceptor protein]-L-lysine = [E2 ubiquitin-conjugating enzyme]-L-cysteine + N(6)-ubiquitinyl-[acceptor protein]-L-lysine.
  ATP + H2O => ADP + phosphate + H(+) [RHEA:13065]
  Cofactors: Mg(2+), Mn(2+), Ca(2+)
  Location: Nucleus. Chromosome
  Evidence for the pathway: by similarity
Member: Probable E3 ubiquitin ligase complex SCF subunit sconB, gene sconB, UniProt Q00659
  Function: Component of the SCF(sconB) E3 ubiquitin ligase complex involved in the regulation of sulfur metabolite repression, probably by mediating the inactivation or degradation of the metR transcription factor.
Member: E3 ubiquitin ligase complex SCF subunit sconC, gene sconC, UniProt Q5BAX8
  Function: Essential component of the SCF (SKP1-CUL1-F-box protein) E3 ubiquitin ligase complexes, which mediate the ubiquitination and subsequent proteasomal degradation of target proteins (By similarity). Controls sulfur metabolite repression, probably by mediating the inactivation or degradation of the metR transcription factor.
Member: Postreplication repair E3 ubiquitin-protein ligase rad18, gene uvsH, UniProt Q02398, EC 2.3.2.27
  S-ubiquitinyl-[E2 ubiquitin-conjugating enzyme]-L-cysteine + [acceptor protein]-L-lysine = [E2 ubiquitin-conjugating enzyme]-L-cysteine + N(6)-ubiquitinyl-[acceptor protein]-L-lysine.
  Location: Nucleus
  Evidence for the pathway: by similarity
Member: Ubiquitin-conjugating enzyme E2 2, gene uvsJ, UniProt Q96UP5, EC 2.3.2.23
  S-ubiquitinyl-[E1 ubiquitin-activating enzyme]-L-cysteine + [E2 ubiquitin-conjugating enzyme]-L-cysteine = [E1 ubiquitin-activating enzyme]-L-cysteine + S-ubiquitinyl-[E2 ubiquitin-conjugating enzyme]-L-cysteine.
  Location: Cytoplasm. Nucleus
  Evidence for the pathway: by sequence model
